Targeting the PI3K/AKT/mTOR pathway
New Molecular Targets in Mantle Cell lymphoma. Samir Parekh, et al. Semin Cancer Biol. ;21(5):335-346. PMC3217176, F3

Targeting the PI3K/AKT/mTOR pathway. PI3 kinases, heterodimers composed of p85 regulatory and p110 catalytic subunits, activate AKT. AKT activation requires both phosphorylation at threonine 308(P*) and at serine 473(P**) in order to activate mTOR-containing complexes mTORC1 and mTORC2 and HDM2 or inhibit FOXO, GSK3β, and BAD. Several small molecules targeting the PI3K/AKT/mTOR pathway at different levels are indicated in blue boxes.

Automatic matches of the figure's words to Homo sapiens gene names (unchecked): BAD, GSK3B, CCND1
Automatic matches of the figure's words to Mus musculus gene names (unchecked): Bad, Gsk3b, Ccnd1
